UCB35625
Type: synthetic organic

Targets:
- CCR1 [CCR1] (antagonist, selective; pIC50 8.0; human; PMID 10854442)
- CCR3 [CCR3] (antagonist; pIC50 7.0; human; PMID 10854442)